Reaction: UDPglucose + Rebaudioside D <-> UDP + Rebaudioside M (SABIO-RK)

Stevia rebaudiana: Hexosyltransferases (EC 2.4.1), UGT76G1 (Q6VAB4). Source: Hydrophobic recognition allows the glycosyltransferase UGT76G1 to catalyze its substrate in two orientations (PMID 31324778).
  Rebaudioside D + UDPglucose => UDP + Rebaudioside M